Norovirus-ORF1 (cpd27683) in ModelSEED biochemistry

Synonyms: a Norovirus ORF1 protein

MetaCyc Norovirus-ORF1

Consumed in:
- Norovirus-ORF1 <=> 3C-like-protease + NTPase + Protein-p22 + Protein-p48 + RNA-directed-RNA-polymerase (rxn18130, EC 3.4.22.66)
- H2O + Norovirus-ORF1 <=> 3C-like-protease + NTPase + Protein-p22 + Protein-p48 + RNA-directed-RNA-polymerase (rxn46562, EC 3.4.22.66)